Functional roles, each with the reactions it catalyses.

Hydroxyacylglutathione hydrolase (EC 3.1.2.6)
  H2O + (R)-S-Lactoylglutathione => GSH + H+ + D-Lactate (rxn01274)

These steps belong to the SEED subsystem CBSS-292415.3.peg.2341.
Class: Clustering-based subsystems > Clustering-based subsystems